Organism: Rhodopseudomonas palustris (strain BisA53)

Member: D-alanine--D-alanine ligase, gene ddl (RPE_2113), UniProt Q07PS7, EC 6.3.2.4
  2 D-alanine + ATP = D-alanyl-D-alanine + ADP + phosphate + H(+) [RHEA:11224]
  Cofactors: Mg(2+), Mn(2+)
  Location: Cytoplasm
  Evidence for the pathway: by sequence model
Member: Phospho-N-acetylmuramoyl-pentapeptide-transferase, gene mraY (RPE_2104), UniProt Q07PT6, EC 2.7.8.13
  UDP-N-acetyl-alpha-D-muramoyl-L-alanyl-gamma-D-glutamyl-meso-2,6-diaminopimeloyl-D-alanyl-D-alanine + di-trans,octa-cis-undecaprenyl phosphate = di-trans,octa-cis-undecaprenyl diphospho-N-acetyl-alpha-D-muramoyl-L-alanyl-D-glutamyl-meso-2,6-diaminopimeloyl-D-alanyl-D-alanine + UMP [RHEA:28386]
  Cofactors: Mg(2+)
  Location: Cell inner membrane; Multi-pass membrane protein
  Evidence for the pathway: by sequence model
Member: UDP-N-acetylglucosamine 1-carboxyvinyltransferase, gene murA (RPE_4488), UniProt Q07I26, EC 2.5.1.7
  phosphoenolpyruvate + UDP-N-acetyl-alpha-D-glucosamine = UDP-N-acetyl-3-O-(1-carboxyvinyl)-alpha-D-glucosamine + phosphate [RHEA:18681]
  Location: Cytoplasm
  Evidence for the pathway: by sequence model
Member: UDP-N-acetylenolpyruvoylglucosamine reductase, gene murB (RPE_2110), UniProt Q07PT0, EC 1.3.1.98
  UDP-N-acetyl-alpha-D-muramate + NADP(+) = UDP-N-acetyl-3-O-(1-carboxyvinyl)-alpha-D-glucosamine + NADPH + H(+) [RHEA:12248]
  Cofactors: FAD
  Location: Cytoplasm
  Evidence for the pathway: by sequence model
Member: UDP-N-acetylmuramate--L-alanine ligase, gene murC (RPE_2108), UniProt Q07PT2, EC 6.3.2.8
  UDP-N-acetyl-alpha-D-muramate + L-alanine + ATP = UDP-N-acetyl-alpha-D-muramoyl-L-alanine + ADP + phosphate + H(+) [RHEA:23372]
  Location: Cytoplasm
  Evidence for the pathway: by sequence model
Member: UDP-N-acetylglucosamine--N-acetylmuramyl-(pentapeptide) pyrophosphoryl-undecaprenol N-acetylglucosamine transferase, gene murG (RPE_2107), UniProt Q07PT3, EC 2.4.1.227
  di-trans,octa-cis-undecaprenyl diphospho-N-acetyl-alpha-D-muramoyl-L-alanyl-D-glutamyl-meso-2,6-diaminopimeloyl-D-alanyl-D-alanine + UDP-N-acetyl-alpha-D-glucosamine = di-trans,octa-cis-undecaprenyl diphospho-[N-acetyl-alpha-D-glucosaminyl-(1->4)]-N-acetyl-alpha-D-muramoyl-L-alanyl-D-glutamyl-meso-2,6-diaminopimeloyl-D-alanyl-D-alanine + UDP + H(+) [RHEA:31227]
  Location: Cell inner membrane; Peripheral membrane protein; Cytoplasmic side
  Function: Cell wall formation. Catalyzes the transfer of a GlcNAc subunit on undecaprenyl-pyrophosphoryl-MurNAc-pentapeptide (lipid intermediate I) to form undecaprenyl-pyrophosphoryl-MurNAc-(pentapeptide)GlcNAc (lipid intermediate II).
  Evidence for the pathway: by sequence model

Pathway: peptidoglycan biosynthesis (cell wall biogenesis) in Rhodopseudomonas palustris (strain BisA53).
